A compound

Properties
* Formula: C6H2Cl2O2
* Exact mass: 175.9432
* Mol weight: 176.98

Reactions
* 2,4,6-Trichlorophenol + FADH2 + Oxygen <=> this compound + FAD + H2O + Cl- (R05449, EC 1.14.14.173, 1.14.14.-)
* this compound + NADH + H+ <=> 2,6-Dichlorohydroquinone + NAD+ (R11091)
* this compound + H2O <=> 2-Chloro-6-hydroxy-1,4-benzoquinone + Cl- (R13142, EC 1.14.14.173)

Pathways
* Chlorocyclohexane and chlorobenzene degradation (map00361)
* Microbial metabolism in diverse environments (map01120)

Name of this compound: 2,6-Dichloro-p-benzoquinone
KEGG compound C21103
Also called: 2,6-Dichloro-1,4-benzoquinone

Cross-references
* CAS: 697-91-6
* PubChem: 312642072
* PDB-CCD: JOX[PDBj]
